Pathway figure: Fermentation Extract of Naringenin Increases the Expression of Estrogenic Receptor B and Modulates Genes Related to the p53 Signalling Pathway, miR-200c and miR-141 in Human Colon Cancer Cells Exposed to BPA
Paper: Fermentation Extract of Naringenin Increases the Expression of Estrogenic Receptor β and Modulates Genes Related to the p53 Signalling Pathway, miR-200c and miR-141 in Human Colon Cancer Cells Exposed to BPA. Sara Julietta Lozano-Herrera, et al. Molecules. 2022 Oct;27(19):6588. PMC9572342, F10
Automatic matches of the figure's words to Homo sapiens gene names (unchecked): APAF1, BAX, TP73, RPRM

Caption: Intrinsic apoptosis by FEN treatment.
